MIBiG BGC0002170: 4-methyl-5-dimethyltetradecahexaene-β-ketolactone, 4-methyl-5-methylheptatriene-β-ketolactone

Organism: Aspergillus stellatus (NCBI taxon 1549217)
Biosynthetic class: PKS
Locus: LC492132.1. Evidence linking the locus to the compound: Heterologous expression
Annotation: completeness unknown, quality questionable.

Compounds
4-methyl-5-dimethyltetradecahexaene-β-ketolactone: SMILES C[C@H]([C@@H](/C=C/C=C/C=C/C=C/C(C)=C/C(C)=C/CC)OC(C1)=O)C1=O
4-methyl-5-methylheptatriene-β-ketolactone: SMILES C\C=C\C=C\C=C(/C)C1OC(=O)CC(=O)C1C

Genes, in cluster order
BBM05071.1 (521 aa, + strand): putative C6 zinc finger domain protein
BBM05072.1 (303 aa, + strand): putative oxidoreductase. predicted role: biosynthetic, additional; domain order PKS_KR
BBM05073.1 (529 aa, - strand): putative cytochrome P450 monooxygenase. predicted role: biosynthetic, additional; domains p450
BBM05074.1 (362 aa, + strand): putative oxidoreductase. predicted role: biosynthetic, additional; domain order PKS_ER
BBM05075.1 (400 aa, - strand): putative acyltransferase. predicted role: biosynthetic, additional
BBM05076.1 (342 aa, + strand): putative oxidoreductase. predicted role: biosynthetic, additional
BBM05077.1 (366 aa, - strand): putative methyltransferase. domain order cMT
BBM05078.1 (1072 aa, - strand): putative bifunctional cytochrome P450/NADPH-P450 reductase. predicted role: biosynthetic, additional; domains p450
BBM05079.1 (577 aa, + strand): putative FAD-binding domain-containing protein. predicted role: biosynthetic, additional
BBM05080.1 (522 aa, - strand): putative cytochrome P450 monooxygenase. predicted role: biosynthetic, additional; domains p450
BBM05081.1 (493 aa, + strand): putative transcriptional regulator
Ev460pks (BBM05082.1; 2900 aa, - strand): polyketide synthase. predicted role: biosynthetic; domain order PKS_KS(Iterative-KS) - PKS_AT - PKS_DH - cMT - PKS_KR - PKS_PP - TD
BBM05083.1 (586 aa, - strand): putative transporter. predicted role: transport
BBM05084.1 (437 aa, - strand): putative transcriptional regulator

References: PMID 31678008